# Dimethylallylpyrophosphate
Organism: Mus musculus

Receptors in cell-cell communication lists:
1. Mvk (Mevalonate kinase): listed by MEBOCOST; metabolite enzyme